EC 2.7.1.144, tagatose-6-phosphate kinase (SABIO-RK enzyme)
Other names: ATP:D-tagatose-6-phosphate 1-phosphotransferase
Class: Transferases > Transferring phosphorous-containing groups > Phosphotransferases with an alcohol group as acceptor

Reactions measured:
- ATP + D-Tagatose 6-phosphate <-> ADP + D-Tagatose 1,6-bisphosphate